OptFlux repository model iCyc792: Transport, periplasmatic
Organism: an organism that the file does not name
1 reaction.
The model file names no subsystems; reactions are grouped by the subsystem or pathway that their identifiers have in BiGG, VMH, KEGG or MetaCyc, so a group may be only a fragment of its pathway.

1. H2S transport via diffusion
   H2S [periplasm] => H2S [cytosol]